Pathway figure: Transcription level differences in Taxus wallichiana var. mairei elicited by Ce3+, Ce4+ and methyl jasmonate
Paper: Transcription level differences in Taxus wallichiana var. mairei elicited by Ce3+, Ce4+ and methyl jasmonate. Na Han, et al. Front Plant Sci. 2022;13:1040596. PMC9685566, F9
Automatic matches of the figure's words to Homo sapiens gene names (unchecked): CDC42, RAC1, DAXX, RAF1, MOS, FLNA

Caption: DEGs assigned to MAPK signaling pathway in C6h-vs-CeA6h, C6h-vs-CeB6h and C6h-vs-M6h. Green is elicited by Ce3+, blue is Ce4+, orange is MJ. The up arrows indicate the upregulation of gene expression; the down arrows indicate the downregulation of gene expression; the circles indicate unchanged expression.
